# PAX7
Type: protein
Organism: Homo sapiens
Identifier: P23759
Protein name: Paired box protein Pax-7

Curated causal relations that act on it:
NOTCH (protein family: NOTCH1, NOTCH2, NOTCH4, NOTCH3) increases the expression of PAX7 (indirect).
  Evidence (PMID 22493066; Homo sapiens, skeletal muscle, satellite cell): We provide evidence that notch and deltex may act on e47 by inhibiting signaling through ras because (i) full e47 activity was found to be dependent on ras and (ii) both notch and deltex inhibited gal4-jun, a hybrid transcription factor whose activity is dependent on signaling from ras to sapk/jnk.

NOTCH1 (Neurogenic locus notch homolog protein 1) increases the expression of PAX7 (indirect).
  Evidence (PMID 22493066; Homo sapiens, skeletal muscle, satellite cell): Constitutive Notch Activation Upregulates Pax7 and Promotes the Self-Renewal of Skeletal Muscle Satellite Cells

RBPJ (Recombining binding protein suppressor of hairless) up-regulates PAX7 by binding.
  Evidence (PMID 22493066; Homo sapiens): Nicd regulates pax7 through interaction with rbp-j, which binds to two consensus sites upstream of the pax7 gene.

CARM1 (Histone-arginine methyltransferase CARM1) up-regulates PAX7 by methylation.
  Evidence (PMID 29681515; Mus musculus, satellite cell, skeletal muscle): Carm1 specifically methylates Pax7 at multiple arginine residues in the N terminus of Pax7
  Evidence (PMID 22863532; Homo sapiens, satellite cell, muscle, skeletal muscle): Carm1 specifically methylates multiple arginines in the n-terminus of pax7. Methylated pax7 directly binds the c-terminal cleavage forms of the trithorax proteins mll1/2 resulting in the recruitment of the ash2l:mll1/2:wdr5:rbbp5 histone h3k4 methyltransferase complex to regulatory enhancers and the proximal promoter of myf5.

ABL1 (Tyrosine-protein kinase ABL1) up-regulates the activity of PAX7 by phosphorylation.
  Evidence (PMID 33777928; Homo sapiens): Furthermore, we show that c-Abl interacts with and phosphorylates Pax7 protein. Indeed, reporter gene assays indicate that c-Abl inhibition decreases Pax7 dependent activation of the 6xPRS9-luc reporter.

RBPJ/NOTCH (complex: NOTCH1, RBPJ, NOTCH) increases the expression of PAX7 by transcriptional regulation.
  Evidence (PMID 22493066; Homo sapiens, skeletal muscle, satellite cell): Constitutive Notch Activation Upregulates Pax7 and Promotes the Self-Renewal of Skeletal Muscle Satellite Cells NICD regulates Pax7 through interaction with RBP-J_, which binds to two consensus sites upstream of the Pax7 gene.
  Evidence (PMID 22493066; skeletal muscle): Both binding sites were enriched by more than 5-fold in the ChIP assay with RBP-Jk antibody, suggesting that RBP-Jk occupies these sequences in the Pax7 promoter region.

MYOG (Myogenin) destabilizes PAX7 (indirect).
  Evidence (PMID 17548510; Mus musculus, C3H10T1/2 cell): Indeed, we observed a reduction in Pax7 protein levels upon ectopic myogenin expression in MM14 myoblasts, even under proliferation conditions

MIR1-1 (microRNA) down-regulates the quantity of PAX7 by post transcriptional regulation.
  Evidence (PMID 24708856; Homo sapiens): In this study, bioinformatic prediction combined with pathway analysis and validation by qRT-PCR revealed that miR-155 expression positively correlates with the expression of the AP-1 genes c-JUN and FOS, which are known to induce myeloid differentiation

mir-206 (microRNA) down-regulates the quantity of PAX7 by post transcriptional regulation.
  Evidence (PMID 20819939; Mus musculus): We show that miR-1 and miR-206 facilitate satellite cell differentiation by restricting their proliferative potential. We identify Pax7 as one of the direct regulatory targets of miR-1 and miR-206. Inhibition of miR-1 and miR-206 substantially enhances satellite cell proliferation and increases Pax7 protein level in vivo

Polycomb repressive complex 2 (complex: EED, RBBP4, SUZ12, EZH2, AEBP2) represses the expression of PAX7 by transcriptional regulation.
  Evidence (PMID 20887952): The results presented above demonstrate a signal-dependent interaction between p38a, YY1, and EZH2 on the chromatin of the Pax7 regulatory elements that coincides with p38-mediated repression of Pax7 at early stages of myoblast differentiation.

SUZ12/EZH2/YY1 (complex: YY1, SUZ12/EZH2) represses the expression of PAX7 by transcriptional regulation.
  Evidence (PMID 20887952; Mus musculus, C2C12 cell, satellite cell): TNF-activated p38a kinase promotes the interaction between YY1 and PRC2, via threonine 372 phosphorylation of EZH2, the enzy- matic subunit of the complex, leading to the for- mation of repressive chromatin on Pax7 promoter.